Organism: Homo sapiens
Source: HPA subcellular, additional location

Members (6):
1. AURKA, B3GNT7, CCDC7, INTS15, MYF6, SKIC2

Category: Cytosol;Mitotic spindle